Ribulose-phosphates (cpd28114) in ModelSEED biochemistry

formula C5H9O8P, charge -2; SMILES O=C(C(O)CO)C(O)COP(=O)([O-])[O-]; InChIKey DEUMZOVOWKWFNH-UHFFFAOYSA-L

Synonyms: L(or D)-ribulose 5-phosphate

MetaCyc Ribulose-phosphates

Formed in:
- ATP + Ribuloses <=> ADP + H+ + Ribulose-phosphates (rxn20787, EC 2.7.1.16)
- ATP + Ribulose <=> ADP + H+ + Ribulose-phosphates (rxn58939)